# Gfpt2 (glutamine fructose-6-phosphate transaminase 2)

Organism: Mus musculus
Source: PhosphoSitePlus regulatory sites

Modified sites with a known effect (1):
- S202 phosphorylation: AVATRRGsPLLIGVR | domain GATase_6 | function: enzymatic activity, induced | PMID 15133036

Protein type: Amino Acid Metabolism - alanine, aspartate and glutamate; Carbohydrate Metabolism - amino sugar and nucleotide sugar; EC 2.6.1.16; Transferase
UniProt: Q9Z2Z9
